Cysteine and methionine metabolism in Corynebacterium striatum
Subsystem of iCstr1116FB23 (BioModels MODEL2304270004), a genome-scale metabolic model of Corynebacterium striatum. It holds 20 reactions and 21 genes.

- L-Aspartate + ATP <-> 4-Phospho-L-aspartate + ADP in the default. Aspartate kinase (EC 2.7.2.4), encoded by I6I73_06695. Rhea 23776, 23777; KEGG R00480; MetaNetX MNXR96085.
- L-Aspartate 4-semialdehyde + NADP+ + Phosphate <-> 4-Phospho-L-aspartate + H+ + NADPH in the default. Aspartate-semialdehyde dehydrogenase (EC 1.2.1.11), encoded by I6I73_06690. Rhea 24284, 24285; KEGG R02291; MetaNetX MNXR96039.
- L-Homoserine + NADP+ <-> L-Aspartate 4-semialdehyde + H+ + NADPH in the default. Homoserine dehydrogenase (NADPH) (EC 1.1.1.3), encoded by I6I73_02485. Rhea 15761, 15762; KEGG R01775; MetaNetX MNXR100734.
- Acetyl-CoA + L-Homoserine -> O Acetyl L homoserine + CoA in the default. Homoserine O trans acetylase (EC 2.3.1.31), encoded by I6I73_05085. Rhea 13701, 13702; KEGG R01776; MetaNetX MNXR100736.
- O Acetyl L homoserine + Hydrogen sulfide -> Acetate + L-Homocysteine in the default. O acetylhomoserine  thiol  lyase (EC 2.5.1.49), encoded by I6I73_05080. Rhea 27822, 27823; KEGG R01287; MetaNetX MNXR95631.
- S-Adenosyl-L-methionine + L-Homocysteine -> S-Adenosyl-L-homocysteine + H+ + L-Methionine in the default. Homocysteine S-methyltransferase (EC 2.1.1.10), encoded by I6I73_11595 or I6I73_04585. Rhea 21820, 21821; KEGG R00650; MetaNetX MNXR100577.
- S-Adenosyl-L-homocysteine + H2O -> Adenine + S-Ribosyl-L-homocysteine in the default. S-adenosylhomocysteine nucleosidase (EC 3.2.2.9), encoded by I6I73_09065. Rhea 17805, 17806; KEGG R00194; MetaNetX MNXR95625.
- S-Ribosyl-L-homocysteine -> 4,5-dihydroxy-2,3-pentanedione + L-Homocysteine in the default. S-ribosylhomocysteine cleavage enzyme (EC 4.4.1.21), encoded by I6I73_06285. Rhea 17753, 17754; KEGG R01291; MetaNetX MNXR104026.
- 5-Methyltetrahydrofolate + L-Homocysteine -> L-Methionine + 5,6,7,8-Tetrahydrofolate in the default. Methionine synthase (EC 2.1.1.13), encoded by I6I73_07720. Rhea 11172, 11173; KEGG R00946; MetaNetX MNXR101481.
- ATP + H2O + L-Methionine -> S-Adenosyl-L-methionine + Phosphate + Diphosphate in the default. Methionine adenosyltransferase (EC 2.5.1.6), encoded by I6I73_01760. Rhea 21080, 21081; KEGG R00177; MetaNetX MNXR101407.
- L-Homocysteine + 5 Methyltetrahydropteroyltri L glutamate C25H36N8O12 -> Tetrahydropteroyltri L glutamate C24H34N8O12 + L-Methionine in the default. 5 methyltetrahydropteroyltriglutamate homocysteine S methyltransferase (EC 2.1.1.14), encoded by I6I73_07720. Rhea 21196, 21197; KEGG R04405; MetaNetX MNXR101555.
- Hydrogen sulfide + O-Succinyl-L-homoserine <-> L-Homocysteine + Succinate in the default. O-succinylhomoserine lyase (H2S) (EC 2.5.1.-, 2.5.1.48), no gene assigned. Rhea 27826, 27827; KEGG R01288; MetaNetX MNXR104382.
- L-Methionine Sulfoxide + Reduced thioredoxin -> H2O + L-Methionine + Oxidized thioredoxin in the default. L-methionine-S-oxide reductase (EC 1.8.4.13, 1.8.4.14), encoded by I6I73_07905 or I6I73_08535 or I6I73_08665 or (I6I73_07905 and I6I73_08665) or (I6I73_08535 and I6I73_08665). KEGG R02025; MetaNetX MNXR101484.
- 3-Phospho-D-glycerate + NAD+ -> 3-Phosphohydroxypyruvate + H+ + NADH in the default. Phosphoglycerate dehydrogenase (EC 1.1.1.95), encoded by I6I73_10755 or I6I73_02030. Rhea 12641, 12642; KEGG R01513; MetaNetX MNXR102527.
- 3-Phosphohydroxypyruvate + L-Glutamate -> 2-Oxoglutarate + O-Phospho-L-serine in the default. Phosphoserine transaminase (EC 2.6.1.52), encoded by I6I73_03835. Rhea 14329, 14330; KEGG R04173; MetaNetX MNXR103225.
- Acetyl-CoA + L-Serine <-> O-Acetyl-L-serine + CoA in the default. Serine O-acetyltransferase (EC 2.3.1.30), encoded by I6I73_09895. Rhea 24560, 24561; KEGG R00586; MetaNetX MNXR104275.
- O-Acetyl-L-serine + Hydrogen sulfide -> Acetate + L-Cysteine in the default. Cysteine synthase (EC 2.5.1.47, 2.5.1.65), encoded by I6I73_09900. Rhea 14829, 14830; KEGG R00897; MetaNetX MNXR97007.
- L-Cysteine + O-Succinyl-L-homoserine -> L-Cystathionine + H+ + Succinate in the default. O-succinylhomoserine lyase (L-cysteine) (EC 2.5.1.48), encoded by I6I73_10420. Rhea 20397, 20398; KEGG R03260; MetaNetX MNXR104380.
- L-Cystathionine + H2O -> L-Homocysteine + Ammonium + Pyruvate in the default. Cystathionine b-lyase (EC 4.4.1.8), encoded by I6I73_10945. Rhea 13965, 13966; KEGG R01286; MetaNetX MNXR96469.
- H2O + O-Succinyl-L-homoserine -> 2-Oxobutanoate + H+ + Ammonium + Succinate in the default. O succinylhomoserine lyase  elimination   reversible (EC 2.5.1.48, 4.2.99.9, 4.3.1.-), encoded by I6I73_10420. KEGG R00999; MetaNetX MNXR104384.

Genes: I6I73_09065, I6I73_05080, I6I73_06690, I6I73_06695, I6I73_09900, I6I73_10945, I6I73_11595, I6I73_04585, I6I73_02485, I6I73_05085, I6I73_01760, I6I73_07720, I6I73_07905, I6I73_08535, I6I73_08665, I6I73_10755, I6I73_02030, I6I73_03835, I6I73_06285, I6I73_09895, I6I73_10420